Organism: Mus musculus
Source: miRTarBase
Content: experimentally tested microRNA to target interactions; genes are those of the organism named

Weak evidence from HITS-CLIP, PMID 21258322 (2):
- Sumf2 (sulfatase modifying factor 2)
- Zbtb10 (zinc finger and BTB domain containing 10)

Weak evidence from HITS-CLIP, PMID 23142080 (4):
- Akna (AT-hook transcription factor)
- Epb41l4a (erythrocyte membrane protein band 4.1 like 4a)
- Hcn1 (hyperpolarization activated cyclic nucleotide gated potassium channel 1)
- Pus7 (pseudouridylate synthase 7)

Weak evidence from HITS-CLIP, PMID 23597149 (1):
Slc26a1

Weak evidence from HITS-CLIP, PMID 25083871 (2):
- Tradd (TNFRSF1A-associated via death domain)
- Adam19 (ADAM metallopeptidase domain 19)

microRNA: mmu-miR-5124a
